Pathway analysis: stepwise mediation analysis assessing whether the association between age and mortality is mediated by age-dependent differences in biomarker levels
Increased mortality in elderly patients with acute respiratory distress syndrome is not explained by host response. Laura R. A. Schouten, et al. Intensive Care Med Exp. 2019 Dec;7:58. PMC6820655, F1

Pathway analysis: stepwise mediation analysis assessing whether the association between age and mortality is mediated by age-dependent differences in biomarker levels. *Adjusted for ethnic background, gender, admission type, readmission, direct hit for ARDS, Charlson Comorbidity Index, APACHE-IV score adjusted for age, immunodeficiency, tidal volume per predicted body weight, positive end-expiratory pressure. C = average direct effect (ADE); A*B = average causal mediation effect (ACME). A’, B’, and C’—adjusted for confounders
